Organism: Schizosaccharomyces pombe (strain 972 / ATCC 24843) (Fission yeast)

Member: Cytochrome c oxidase subunit 1, gene cox1, UniProt P07657, EC 7.1.1.9
  4 Fe(II)-[cytochrome c] + O2 + 8 H(+)(in) => 4 Fe(III)-[cytochrome c] + 2 H2O + 4 H(+)(out) [RHEA:11436]
  Cofactors: heme, Cu cation
  Location: Mitochondrion inner membrane; Multi-pass membrane protein
  Function: Component of the cytochrome c oxidase, the last enzyme in the mitochondrial electron transport chain which drives oxidative phosphorylation. The respiratory chain contains 3 multisubunit complexes succinate dehydrogenase (complex II, CII), ubiquinol-cytochrome c oxidoreductase (cytochrome b-c1 complex, complex III, CIII) and cytochrome c oxidase (complex IV, CIV), that cooperate to transfer electrons derived from NADH and succinate to molecular oxygen, creating an electrochemical gradient over the inner membrane that drives transmembrane transport and the ATP synthase. Cytochrome c oxidase is the component of the respiratory chain that catalyzes the reduction of oxygen to water. Electrons originating from reduced cytochrome c in the intermembrane space (IMS) are transferred via the dinuclear copper A center (CU(A)) of subunit 2 and heme A of subunit 1 to the active site in subunit 1, a binuclear center (BNC) formed by heme A3 and copper B (CU(B)). The BNC reduces molecular oxygen to 2 water molecules using 4 electrons from cytochrome c in the IMS and 4 protons from the mitochondrial matrix.
  Evidence for the pathway: by similarity
Member: Cytochrome c oxidase subunit 12, mitochondrial, gene cox12, UniProt O94581
  Location: Mitochondrion inner membrane; Peripheral membrane protein; Intermembrane side
  Function: Component of the cytochrome c oxidase, the last enzyme in the mitochondrial electron transport chain which drives oxidative phosphorylation. The respiratory chain contains 3 multisubunit complexes succinate dehydrogenase (complex II, CII), ubiquinol-cytochrome c oxidoreductase (cytochrome b-c1 complex, complex III, CIII) and cytochrome c oxidase (complex IV, CIV), that cooperate to transfer electrons derived from NADH and succinate to molecular oxygen, creating an electrochemical gradient over the inner membrane that drives transmembrane transport and the ATP synthase. Cytochrome c oxidase is the component of the respiratory chain that catalyzes the reduction of oxygen to water. Electrons originating from reduced cytochrome c in the intermembrane space (IMS) are transferred via the dinuclear copper A center (CU(A)) of subunit 2 and heme A of subunit 1 to the active site in subunit 1, a binuclear center (BNC) formed by heme A3 and copper B (CU(B)). The BNC reduces molecular oxygen to 2 water molecules using 4 electrons from cytochrome c in the IMS and 4 protons from the mitochondrial matrix.
  Evidence for the pathway: by similarity
Member: Cytochrome c oxidase subunit 13, mitochondrial, gene cox13, UniProt O74471
  Location: Mitochondrion inner membrane; Single-pass membrane protein
  Function: Component of the cytochrome c oxidase, the last enzyme in the mitochondrial electron transport chain which drives oxidative phosphorylation. The respiratory chain contains 3 multisubunit complexes succinate dehydrogenase (complex II, CII), ubiquinol-cytochrome c oxidoreductase (cytochrome b-c1 complex, complex III, CIII) and cytochrome c oxidase (complex IV, CIV), that cooperate to transfer electrons derived from NADH and succinate to molecular oxygen, creating an electrochemical gradient over the inner membrane that drives transmembrane transport and the ATP synthase. Cytochrome c oxidase is the component of the respiratory chain that catalyzes the reduction of oxygen to water. Electrons originating from reduced cytochrome c in the intermembrane space (IMS) are transferred via the dinuclear copper A center (CU(A)) of subunit 2 and heme A of subunit 1 to the active site in subunit 1, a binuclear center (BNC) formed by heme A3 and copper B (CU(B)). The BNC reduces molecular oxygen to 2 water molecules unsing 4 electrons from cytochrome c in the IMS and 4 protons from the mitochondrial matrix.
  Evidence for the pathway: by similarity
Member: Cytochrome c oxidase subunit 4, mitochondrial, gene cox4, UniProt P79010
  Location: Mitochondrion inner membrane; Peripheral membrane protein; Matrix side
  Function: Component of the cytochrome c oxidase, the last enzyme in the mitochondrial electron transport chain which drives oxidative phosphorylation. The respiratory chain contains 3 multisubunit complexes succinate dehydrogenase (complex II, CII), ubiquinol-cytochrome c oxidoreductase (cytochrome b-c1 complex, complex III, CIII) and cytochrome c oxidase (complex IV, CIV), that cooperate to transfer electrons derived from NADH and succinate to molecular oxygen, creating an electrochemical gradient over the inner membrane that drives transmembrane transport and the ATP synthase. Cytochrome c oxidase is the component of the respiratory chain that catalyzes the reduction of oxygen to water. Electrons originating from reduced cytochrome c in the intermembrane space (IMS) are transferred via the dinuclear copper A center (CU(A)) of subunit 2 and heme A of subunit 1 to the active site in subunit 1, a binuclear center (BNC) formed by heme A3 and copper B (CU(B)). The BNC reduces molecular oxygen to 2 water molecules using 4 electrons from cytochrome c in the IMS and 4 protons from the mitochondrial matrix.
  Evidence for the pathway: by similarity
Member: Cytochrome c oxidase polypeptide 5, mitochondrial, gene cox5, UniProt O74988
  Location: Mitochondrion inner membrane; Single-pass membrane protein
  Function: Component of the cytochrome c oxidase, the last enzyme in the mitochondrial electron transport chain which drives oxidative phosphorylation. The respiratory chain contains 3 multisubunit complexes succinate dehydrogenase (complex II, CII), ubiquinol-cytochrome c oxidoreductase (cytochrome b-c1 complex, complex III, CIII) and cytochrome c oxidase (complex IV, CIV), that cooperate to transfer electrons derived from NADH and succinate to molecular oxygen, creating an electrochemical gradient over the inner membrane that drives transmembrane transport and the ATP synthase. Cytochrome c oxidase is the component of the respiratory chain that catalyzes the reduction of oxygen to water. Electrons originating from reduced cytochrome c in the intermembrane space (IMS) are transferred via the dinuclear copper A center (CU(A)) of subunit 2 and heme A of subunit 1 to the active site in subunit 1, a binuclear center (BNC) formed by heme A3 and copper B (CU(B)). The BNC reduces molecular oxygen to 2 water molecules using 4 electrons from cytochrome c in the IMS and 4 protons from the mitochondrial matrix.
  Evidence for the pathway: by similarity
Member: Cytochrome c oxidase subunit 6, mitochondrial, gene cox6, UniProt Q9UTF6
  Location: Mitochondrion inner membrane; Peripheral membrane protein; Matrix side
  Function: Component of the cytochrome c oxidase, the last enzyme in the mitochondrial electron transport chain which drives oxidative phosphorylation. The respiratory chain contains 3 multisubunit complexes succinate dehydrogenase (complex II, CII), ubiquinol-cytochrome c oxidoreductase (cytochrome b-c1 complex, complex III, CIII) and cytochrome c oxidase (complex IV, CIV), that cooperate to transfer electrons derived from NADH and succinate to molecular oxygen, creating an electrochemical gradient over the inner membrane that drives transmembrane transport and the ATP synthase. Cytochrome c oxidase is the component of the respiratory chain that catalyzes the reduction of oxygen to water. Electrons originating from reduced cytochrome c in the intermembrane space (IMS) are transferred via the dinuclear copper A center (CU(A)) of subunit 2 and heme A of subunit 1 to the active site in subunit 1, a binuclear center (BNC) formed by heme A3 and copper B (CU(B)). The BNC reduces molecular oxygen to 2 water molecules using 4 electrons from cytochrome c in the IMS and 4 protons from the mitochondrial matrix.
  Evidence for the pathway: by similarity
Member: Cytochrome c oxidase subunit 7, gene cox7, UniProt G2TRP5
  Location: Mitochondrion inner membrane; Single-pass membrane protein
  Function: Component of the cytochrome c oxidase, the last enzyme in the mitochondrial electron transport chain which drives oxidative phosphorylation. The respiratory chain contains 3 multisubunit complexes succinate dehydrogenase (complex II, CII), ubiquinol-cytochrome c oxidoreductase (cytochrome b-c1 complex, complex III, CIII) and cytochrome c oxidase (complex IV, CIV), that cooperate to transfer electrons derived from NADH and succinate to molecular oxygen, creating an electrochemical gradient over the inner membrane that drives transmembrane transport and the ATP synthase. Cytochrome c oxidase is the component of the respiratory chain that catalyzes the reduction of oxygen to water. Electrons originating from reduced cytochrome c in the intermembrane space (IMS) are transferred via the dinuclear copper A center (CU(A)) of subunit 2 and heme A of subunit 1 to the active site in subunit 1, a binuclear center (BNC) formed by heme A3 and copper B (CU(B)). The BNC reduces molecular oxygen to 2 water molecules using 4 electrons from cytochrome c in the IMS and 4 protons from the mitochondrial matrix.
  Evidence for the pathway: by similarity
Member: Cytochrome c oxidase polypeptide VIII, mitochondrial, gene cox8, UniProt Q9P4W1
  Location: Mitochondrion inner membrane; Single-pass membrane protein
  Function: Component of the cytochrome c oxidase, the last enzyme in the mitochondrial electron transport chain which drives oxidative phosphorylation. The respiratory chain contains 3 multisubunit complexes succinate dehydrogenase (complex II, CII), ubiquinol-cytochrome c oxidoreductase (cytochrome b-c1 complex, complex III, CIII) and cytochrome c oxidase (complex IV, CIV), that cooperate to transfer electrons derived from NADH and succinate to molecular oxygen, creating an electrochemical gradient over the inner membrane that drives transmembrane transport and the ATP synthase. Cytochrome c oxidase is the component of the respiratory chain that catalyzes the reduction of oxygen to water. Electrons originating from reduced cytochrome c in the intermembrane space (IMS) are transferred via the dinuclear copper A center (CU(A)) of subunit 2 and heme A of subunit 1 to the active site in subunit 1, a binuclear center (BNC) formed by heme A3 and copper B (CU(B)). The BNC reduces molecular oxygen to 2 water molecules using 4 electrons from cytochrome c in the IMS and 4 protons from the mitochondrial matrix.
  Evidence for the pathway: by similarity
Member: Cytochrome c oxidase subunit 9, mitochondrial, gene cox9, UniProt O94705
  Location: Mitochondrion inner membrane; Single-pass membrane protein
  Function: Component of the cytochrome c oxidase, the last enzyme in the mitochondrial electron transport chain which drives oxidative phosphorylation. The respiratory chain contains 3 multisubunit complexes succinate dehydrogenase (complex II, CII), ubiquinol-cytochrome c oxidoreductase (cytochrome b-c1 complex, complex III, CIII) and cytochrome c oxidase (complex IV, CIV), that cooperate to transfer electrons derived from NADH and succinate to molecular oxygen, creating an electrochemical gradient over the inner membrane that drives transmembrane transport and the ATP synthase. Cytochrome c oxidase is the component of the respiratory chain that catalyzes the reduction of oxygen to water. Electrons originating from reduced cytochrome c in the intermembrane space (IMS) are transferred via the dinuclear copper A center (CU(A)) of subunit 2 and heme A of subunit 1 to the active site in subunit 1, a binuclear center (BNC) formed by heme A3 and copper B (CU(B)). The BNC reduces molecular oxygen to 2 water molecules using 4 electrons from cytochrome c in the IMS and 4 protons from the mitochondrial matrix.
  Evidence for the pathway: by similarity

Pathway: oxidative phosphorylation (energy metabolism) in Schizosaccharomyces pombe (strain 972 / ATCC 24843) (Fission yeast).
